4-O-Methyl-myo-inositol (cpd03793) in ModelSEED biochemistry

formula C7H14O6, charge 0, mass 194.0; SMILES CO[C@H]1[C@H](O)[C@@H](O)[C@H](O)[C@H](O)[C@@H]1O; InChIKey DSCFFEYYQKSRSV-GESKJZQWSA-N

Synonyms: (1R,2S,3S,4S,5S,6S)-6-methoxycyclohexane-1,2,3,4,5-pentol; 1D-4-O-methyl-myo-inositol; 1D-4-O-Methyl-myo-inositol; 4-methyl-myo-inositol; D-Ononitol; D-ononitol; Ononitol; ononitol

KEGG C06352; MetaCyc 4-METHYL-MYO-INOSITOL, CPD-13141; ChEBI 18266

Formed in:
- S-Adenosyl-L-methionine + L-Inositol <=> S-Adenosyl-homocysteine + H+ + 4-O-Methyl-myo-inositol (rxn00886, EC 2.1.1.129)
- Melitose + D-galactosylononitol <=> Stachyose + 4-O-Methyl-myo-inositol (rxn24748, EC 2.4.1.-)
Consumed in:
- 4-O-Methyl-myo-inositol <=> D-Pinitol (rxn22531)
- Galactinol + 4-O-Methyl-myo-inositol <=> L-Inositol + D-galactosylononitol (rxn24747, EC 2.4.1.-)
- NAD + 4-O-Methyl-myo-inositol <=> NADH + H+ + 4-O-methyl-D-myo-inosose (rxn59400)